EC 1.1.1.278: 3beta-hydroxy-5alpha-steroid dehydrogenase

Class: Oxidoreductases (EC 1.-.-.-) > Acting on the CH-OH group of donors (EC 1.1.-.-) > With NAD(+) or NADP(+) as acceptor (EC 1.1.1.-)
Reaction catalysed:
- 3beta-hydroxy-5alpha-pregnane-20-one + NADP(+) = 5alpha-pregnane-3,20-dione + NADPH + H(+)
Rhea reactions: 3beta-hydroxy-5alpha-pregnane-20-one + NADP(+) = 5alpha-pregnane-3,20-dione + NADPH + H(+) (RHEA:18137)
